Biosynthetic pathway leading to the hypermodified tRNA base wybutosine (yW)
Radical SAM enzymes involved in the biosynthesis of purine-based natural products. Vahe Bandarian. Biochim Biophys Acta. ;1824(11):1245-1253. PMC4022190, F7

Biosynthetic pathway leading to the hypermodified tRNA base wybutosine (yW). Unlike queuosine, all steps leading to the modified base occur on the tRNA.

Text mining of the figure suggests these Homo sapiens genes: MT-TA, TYW1, TYW3
